MNXR132545: unspecific monooxygenase

Reaction: Bisdesoxyolaquindox + O2 = 3-Methylquinoxaline 2-carboxamide + glycolaldehyde + H2O
Not balanced or not checked.
Compounds:
- Bisdesoxyolaquindox (MNXM164604; sabiorkM:29736)
- O2 (MNXM735438; chebi:15379), O2, charge 0, SMILES O=O
- 3-Methylquinoxaline 2-carboxamide (MNXM166212; sabiorkM:29737)
- glycolaldehyde (MNXM734590; chebi:17071), C2H4O2, charge 0, SMILES O=CCO
- H2O (WATER; mnx:WATER), H2O, charge 0, SMILES [H]O[H]
EC numbers: 1.14.14.1 (unspecific monooxygenase)

The same reaction in each source database:
- SABIO-RK 14016: O2 + Bisdesoxyolaquindox = H2O + Glycolaldehyde + 3-Methylquinoxaline 2-carboxamide
